Fatty acid degradation in Sungouiella intermedia
Subsystem of sintGEM, a genome-scale metabolic model of Sungouiella intermedia. It holds 89 reactions and 9 genes.

1. acetyl-CoA C-acyltransferase (palmitoyl-CoA), EC 2.3.1.16
   3-oxooctadecanoyl-CoA + CoA → acetyl-CoA + palmitoyl-CoA  (peroxisome)
   Genes: YIL160C [Seq_4462]

2. acyl-CoA oxidase (hexadecanoyl-CoA), EC 1.3.3.6
   oxygen + palmitoyl-CoA → hexadec-2-enoyl-CoA + hydrogen peroxide  (peroxisome)
   Genes: YGL205W [Seq_2351] or YGL205W [Seq_73]

3. fatty-acid--CoA ligase (hexadecanoate), EC 6.2.1.3
   ATP + CoA + palmitate ⇌ AMP + diphosphate + palmitoyl-CoA  (peroxisome)
   Genes: YER015W [Seq_2834] or YER015W [Seq_945]

4. acetyl-CoA C-acyltransferase (tetracosanoyl-CoA), EC 2.3.1.16
   3-oxohexacosanoyl-CoA + CoA → acetyl-CoA + tetracosanoyl-CoA  (peroxisome)
   Genes: YIL160C [Seq_4462]

5. acyl-CoA oxidase (tetracosanoyl-CoA), EC 1.3.3.6
   oxygen + tetracosanoyl-CoA → hydrogen peroxide + trans-tetracos-2-enoyl-CoA  (peroxisome)
   Genes: YGL205W [Seq_2351] or YGL205W [Seq_73]
   Evidence: PMID 12697341

6. acetyl-CoA C-acyltransferase (myristoyl-CoA), EC 2.3.1.16
   3-oxopalmitoyl-CoA + CoA → acetyl-CoA + myristoyl-CoA  (peroxisome)
   Genes: YIL160C [Seq_4462]

7. acyl-CoA oxidase (tetradecanoyl-CoA), EC 1.3.3.6
   myristoyl-CoA + oxygen → hydrogen peroxide + trans-tetradec-2-enoyl-CoA  (peroxisome)
   Genes: YGL205W [Seq_2351] or YGL205W [Seq_73]

8. fatty-acid--CoA ligase (tetradecanoate), EC 6.2.1.3
   ATP + CoA + myristate ⇌ AMP + diphosphate + myristoyl-CoA  (peroxisome)
   Genes: YER015W [Seq_2834] or YER015W [Seq_945]

9. acetyl-CoA C-acetyltransferase, EC 2.3.1.9
   2 acetyl-CoA ⇌ acetoacetyl-CoA + CoA  (cytoplasm)
   Genes: YPL028W [Seq_639]

10. acetyl-CoA C-acetyltransferase, EC 2.3.1.9
   2 acetyl-CoA ⇌ acetoacetyl-CoA + CoA  (mitochondrion)
   Genes: YPL028W [Seq_639]

11. acetyl-CoA C-acyltransferase (lauroyl-CoA), EC 2.3.1.16
   3-oxotetradecanoyl-CoA + CoA → acetyl-CoA + lauroyl-CoA  (peroxisome)
   Genes: YIL160C [Seq_4462]

12. acyl-CoA oxidase (dodecanoyl-CoA), EC 1.3.3.6
   lauroyl-CoA + oxygen → hydrogen peroxide + trans-dodec-2-enoyl-CoA  (peroxisome)
   Genes: YGL205W [Seq_2351] or YGL205W [Seq_73]

13. fatty-acid--CoA ligase (dodecanoate), EC 6.2.1.3
   ATP + CoA + laurate ⇌ AMP + diphosphate + lauroyl-CoA  (peroxisome)
   Genes: YER015W [Seq_2834] or YER015W [Seq_945]

14. acetyl-CoA C-acyltransferase (octanoyl-CoA), EC 2.3.1.16
   3-oxodecanoyl-CoA + CoA → acetyl-CoA + octanoyl-CoA  (peroxisome)
   Genes: YIL160C [Seq_4462]

15. fatty-acid--CoA ligase (octanoate), EC 6.2.1.3
   ATP + CoA + octanoate ⇌ AMP + diphosphate + octanoyl-CoA  (peroxisome)
   Genes: YER015W [Seq_2834] or YER015W [Seq_945]

16. acyl-CoA oxidase (octanoyl-CoA), EC 1.3.3.6
   octanoyl-CoA + oxygen → hydrogen peroxide + trans-oct-2-enoyl-CoA  (peroxisome)
   Genes: YGL205W [Seq_2351] or YGL205W [Seq_73]
   Evidence: PMID 12697341

17. acetyl-CoA C-acyltransferase (decanoyl-CoA), EC 2.3.1.16
   3-oxolauroyl-CoA + CoA → acetyl-CoA + decanoyl-CoA  (peroxisome)
   Genes: YIL160C [Seq_4462]

18. acyl-CoA oxidase (decanoyl-CoA), EC 1.3.3.6
   decanoyl-CoA + oxygen → hydrogen peroxide + trans-dec-2-enoyl-CoA  (peroxisome)
   Genes: YGL205W [Seq_2351] or YGL205W [Seq_73]

19. fatty-acid--CoA ligase (decanoate), EC 6.2.1.3
   ATP + CoA + decanoate ⇌ AMP + decanoyl-CoA + diphosphate  (peroxisome)
   Genes: YER015W [Seq_2834] or YER015W [Seq_945]

20. acyl-CoA oxidase (hexacosanoyl-CoA), EC 1.3.3.6
   hexacosanoyl-CoA + oxygen → hydrogen peroxide + trans-hexacos-2-enoyl-CoA  (peroxisome)
   Genes: YGL205W [Seq_2351] or YGL205W [Seq_73]

21. mitochondrial alcohol dehydrogenase, EC 1.1.1.1
   acetaldehyde + H+ + NADH → ethanol + NAD  (mitochondrion)
   Genes: YMR083W [Seq_1427] or YMR083W [Seq_4855] or YMR083W [Seq_5413]
   Evidence: PMID 12499363

22. aldehyde dehydrogenase (2-methylbutanol, NAD), EC 1.1.1.-, 1.1.1.1, 1.1.1.284
   2-methylbutanal + H+ + NADH → 2-methylbutanol + NAD  (cytoplasm)
   Genes: YMR083W [Seq_1427] or YMR083W [Seq_4855] or YMR083W [Seq_5413] or YDL168W [Seq_594]
   Evidence: PMID 12702265

23. aldehyde dehydrogenase (2-methylbutanol, NAD), EC 1.1.1.1
   2-methylbutanal + H+ + NADH → 2-methylbutanol + NAD  (mitochondrion)
   Genes: YMR083W [Seq_1427] or YMR083W [Seq_4855] or YMR083W [Seq_5413]
   Evidence: PMID 12499363

24. aldehyde dehydrogenase (2-phenylethanol, NAD), EC 1.1.1.-, 1.1.1.1, 1.1.1.284
   H+ + NADH + phenylacetaldehyde → 2-phenylethanol + NAD  (cytoplasm)
   Genes: YMR083W [Seq_1427] or YMR083W [Seq_4855] or YMR083W [Seq_5413] or YDL168W [Seq_594]
   Evidence: PMID 12702265

25. aldehyde dehydrogenase (2-phenylethanol, NAD), EC 1.1.1.1
   H+ + NADH + phenylacetaldehyde → 2-phenylethanol + NAD  (mitochondrion)
   Genes: YMR083W [Seq_1427] or YMR083W [Seq_4855] or YMR083W [Seq_5413]
   Evidence: PMID 12499363

26. aldehyde dehydrogenase (acetylaldehyde, NAD), EC 1.2.1.5
   acetaldehyde + H2O + NAD → acetate + 2 H+ + NADH  (mitochondrion)
   Genes: YER073W [Seq_3997]
   Evidence: PMID 15256563

27. aldehyde dehydrogenase (acetylaldehyde, NADP), EC 1.2.1.5
   acetaldehyde + H2O + NADP(+) → acetate + 2 H+ + NADPH  (mitochondrion)
   Genes: YER073W [Seq_3997]
   Evidence: PMID 15256563

28. aldehyde dehydrogenase (indole-3-acetaldehyde, NAD), EC 1.2.1.5
   H2O + indol-3-ylacetaldehyde + NAD → 2 H+ + indole-3-acetate + NADH  (mitochondrion)
   Genes: YER073W [Seq_3997]

29. aldehyde dehydrogenase (indole-3-acetaldehyde, NADP), EC 1.2.1.4
   H2O + indol-3-ylacetaldehyde + NADP(+) → 2 H+ + indole-3-acetate + NADPH  (cytoplasm)
   Genes: YER073W [Seq_3997]

30. aldehyde dehydrogenase (indole-3-acetaldehyde, NADP), EC 1.2.1.5
   H2O + indol-3-ylacetaldehyde + NADP(+) → 2 H+ + indole-3-acetate + NADPH  (mitochondrion)
   Genes: YER073W [Seq_3997]
   Evidence: PMID 9675847

31. aldehyde dehydrogenase (isoamyl alcohol, NAD), EC 1.1.1.-, 1.1.1.1, 1.1.1.284
   3-methylbutanal + H+ + NADH → isoamylol + NAD  (cytoplasm)
   Genes: YMR083W [Seq_1427] or YMR083W [Seq_4855] or YMR083W [Seq_5413] or YDL168W [Seq_594]
   Evidence: PMID 12702265

32. aldehyde dehydrogenase (isoamyl alcohol, NAD), EC 1.1.1.1
   3-methylbutanal + H+ + NADH → isoamylol + NAD  (mitochondrion)
   Genes: YMR083W [Seq_1427] or YMR083W [Seq_4855] or YMR083W [Seq_5413]
   Evidence: PMID 12499363

33. aldehyde dehydrogenase (isobutyl alcohol, NAD), EC 1.1.1.-, 1.1.1.1, 1.1.1.284
   H+ + isobutyraldehyde + NADH → isobutanol + NAD  (cytoplasm)
   Genes: YMR083W [Seq_1427] or YMR083W [Seq_4855] or YMR083W [Seq_5413] or YDL168W [Seq_594]
   Evidence: PMID 12702265

34. aldehyde dehydrogenase (isobutyl alcohol, NAD), EC 1.1.1.1
   H+ + isobutyraldehyde + NADH → isobutanol + NAD  (mitochondrion)
   Genes: YMR083W [Seq_1427] or YMR083W [Seq_4855] or YMR083W [Seq_5413]
   Evidence: PMID 12499363

35. aldehyde dehydrogenase (tryptophol, NAD), EC 1.1.1.-, 1.1.1.1, 1.1.1.284
   H+ + indol-3-ylacetaldehyde + NADH → NAD + tryptophol  (cytoplasm)
   Genes: YMR083W [Seq_1427] or YMR083W [Seq_4855] or YMR083W [Seq_5413] or YDL168W [Seq_594]
   Evidence: PMID 12702265

36. aldehyde dehydrogenase (tryptophol, NAD), EC 1.1.1.1
   H+ + indol-3-ylacetaldehyde + NADH → NAD + tryptophol  (mitochondrion)
   Genes: YMR083W [Seq_1427] or YMR083W [Seq_4855] or YMR083W [Seq_5413]
   Evidence: PMID 12499363

37. Aminobutyraldehyde dehydrogenase, EC 1.2.1.5
   4-aminobutanal + H2O + NAD → gamma-aminobutyrate + 2 H+ + NADH  (mitochondrion)
   Genes: YER073W [Seq_3997]

38. formaldehyde dehydrogenase, EC 1.1.1.-, 1.1.1.1, 1.1.1.284
   formaldehyde + glutathione + NAD → H+ + NADH + S-formylglutathione  (cytoplasm)
   Genes: YDL168W [Seq_594]

39. fatty-acid--CoA ligase (dodecanoate), ER membrane, EC 6.2.1.3
   CoA + ATP + laurate ⇌ lauroyl-CoA + AMP + diphosphate  (endoplasmic reticulum membrane)
   Genes: YOR317W [Seq_1101]
   Evidence: PMID 22345606

40. fatty-acid--CoA ligase (tetradecanoate), ER membrane, EC 6.2.1.3
   CoA + ATP + myristate ⇌ myristoyl-CoA + AMP + diphosphate  (endoplasmic reticulum membrane)
   Genes: YOR317W [Seq_1101]
   Evidence: PMID 22345606

41. fatty-acid--CoA ligase (hexadecanoate), ER membrane, EC 6.2.1.3
   CoA + ATP + palmitate ⇌ palmitoyl-CoA + AMP + diphosphate  (endoplasmic reticulum membrane)
   Genes: YOR317W [Seq_1101]
   Evidence: PMID 22345606

42. fatty-acid--CoA ligase (hexadecenoate), ER membrane, EC 6.2.1.3
   CoA + ATP + palmitoleate ⇌ palmitoleoyl-CoA(4-) + AMP + diphosphate  (endoplasmic reticulum membrane)
   Genes: YOR317W [Seq_1101]
   Evidence: PMID 22345606

43. fatty-acid--CoA ligase (octadecanoate), ER membrane, EC 6.2.1.3
   CoA + ATP + stearate ⇌ stearoyl-CoA + AMP + diphosphate  (endoplasmic reticulum membrane)
   Genes: YOR317W [Seq_1101]
   Evidence: PMID 22345606

44. fatty-acid--CoA ligase (octadecenoate), ER membrane, EC 6.2.1.3
   CoA + ATP + oleate ⇌ oleoyl-CoA + AMP + diphosphate  (endoplasmic reticulum membrane)
   Genes: YOR317W [Seq_1101]
   Evidence: PMID 22345606

45. fatty-acid--CoA ligase (dodecanoate), lipid particle, EC 6.2.1.3
   CoA + ATP + laurate ⇌ diphosphate + AMP + lauroyl-CoA  (lipid particle)
   Genes: YOR317W [Seq_1101]
   Evidence: PMID 22345606

46. fatty-acid--CoA ligase (tetradecanoate), lipid particle, EC 6.2.1.3
   CoA + ATP + myristate ⇌ diphosphate + AMP + myristoyl-CoA  (lipid particle)
   Genes: YOR317W [Seq_1101]
   Evidence: PMID 22345606

47. fatty-acid--CoA ligase (hexadecanoate), lipid particle, EC 6.2.1.3
   CoA + ATP + palmitate ⇌ diphosphate + AMP + palmitoyl-CoA  (lipid particle)
   Genes: YOR317W [Seq_1101]
   Evidence: PMID 22345606

48. fatty-acid--CoA ligase (hexadecenoate), lipid particle, EC 6.2.1.3
   CoA + ATP + palmitoleate ⇌ diphosphate + AMP + palmitoleoyl-CoA(4-)  (lipid particle)
   Genes: YOR317W [Seq_1101]
   Evidence: PMID 22345606

49. fatty-acid--CoA ligase (octadecanoate), lipid particle, EC 6.2.1.3
   CoA + ATP + stearate ⇌ diphosphate + AMP + stearoyl-CoA  (lipid particle)
   Genes: YOR317W [Seq_1101]
   Evidence: PMID 22345606

50. fatty-acid--CoA ligase (octadecenoate), lipid particle, EC 6.2.1.3
   CoA + ATP + oleate ⇌ diphosphate + AMP + oleoyl-CoA  (lipid particle)
   Genes: YOR317W [Seq_1101]
   Evidence: PMID 22345606

51. fatty-acid--CoA ligase (hexadecenoate), peroxisome, EC 6.2.1.3
   ATP + CoA + palmitoleate ⇌ AMP + diphosphate + palmitoleoyl-CoA(4-)  (peroxisome)
   Genes: YER015W [Seq_2834] or YER015W [Seq_945]
   Evidence: PMID 22345606

52. acyl-CoA oxidase (palmitoleoyl-CoA), EC 1.3.3.6
   oxygen + palmitoleoyl-CoA(4-) → hydrogen peroxide + trans-2,cis-9-hexadecadienoyl-CoA  (peroxisome)
   Genes: YGL205W [Seq_2351] or YGL205W [Seq_73]
   Evidence: PMID 12697341

53. fatty-acid--CoA ligase (octadecanoate), peroxisome, EC 6.2.1.3
   ATP + CoA + stearate ⇌ AMP + diphosphate + stearoyl-CoA  (peroxisome)
   Genes: YER015W [Seq_2834] or YER015W [Seq_945]
   Evidence: PMID 22345606

54. acyl-CoA oxidase (octadecanoyl-CoA), EC 1.3.3.6
   oxygen + stearoyl-CoA → hydrogen peroxide + trans-octadec-2-enoyl-CoA  (peroxisome)
   Genes: YGL205W [Seq_2351] or YGL205W [Seq_73]

55. fatty-acid--CoA ligase (octadecenoate), peroxisome, EC 6.2.1.3
   ATP + CoA + oleate ⇌ AMP + diphosphate + oleoyl-CoA  (peroxisome)
   Genes: YER015W [Seq_2834] or YER015W [Seq_945]
   Evidence: PMID 22345606

56. acyl-CoA oxidase (oleoyl-CoA), EC 1.3.3.6
   oleoyl-CoA + oxygen → hydrogen peroxide + trans-2,cis-9-octadecadienoyl-CoA  (peroxisome)
   Genes: YGL205W [Seq_2351] or YGL205W [Seq_73]
   Evidence: PMID 12697341

57. fatty-acid--CoA ligase (arachidate), cell envelope, EC 6.2.1.3
   ATP + CoA + arachidate ⇌ AMP + diphosphate + icosanoyl-CoA  (cell envelope)
   Genes: YOR317W [Seq_1101]
   Evidence: PMID 22345606

58. fatty-acid--CoA ligase (behenate), cell envelope, EC 6.2.1.3
   ATP + CoA + behenate ⇌ AMP + diphosphate + docosanoyl-CoA  (cell envelope)
   Genes: YOR317W [Seq_1101]
   Evidence: PMID 22345606

59. fatty-acid--CoA ligase (lignoceric acid), cell envelope, EC 6.2.1.3
   ATP + CoA + lignoceric acid ⇌ AMP + diphosphate + tetracosanoyl-CoA  (cell envelope)
   Genes: YOR317W [Seq_1101]
   Evidence: PMID 22345606

60. fatty-acid--CoA ligase (cerotic acid), cell envelope, EC 6.2.1.3
   ATP + CoA + cerotic acid ⇌ AMP + diphosphate + hexacosanoyl-CoA  (cell envelope)
   Genes: YOR317W [Seq_1101]
   Evidence: PMID 22345606

61. acetyl-CoA C-acyltransferase (acetyl-CoA), EC 2.3.1.16
   CoA + acetoacetyl-CoA → 2 acetyl-CoA  (peroxisome)
   Genes: YIL160C [Seq_4462]
   Evidence: PMID 12697341

62. acetyl-CoA C-acyltransferase (butanoyl-CoA), EC 2.3.1.16
   CoA + 3-oxohexanoyl-CoA → acetyl-CoA + butanoyl-CoA  (peroxisome)
   Genes: YIL160C [Seq_4462]
   Evidence: PMID 12697341

63. acyl-CoA oxidase (butanoyl-CoA), EC 1.3.3.6
   oxygen + butanoyl-CoA → hydrogen peroxide + but-2-enoyl-CoA  (peroxisome)
   Genes: YGL205W [Seq_2351] or YGL205W [Seq_73]
   Evidence: PMID 12697341

64. acetyl-CoA C-acyltransferase (hexanoyl-CoA), EC 2.3.1.16
   CoA + 3-oxooctanoyl-CoA → acetyl-CoA + hexanoyl-CoA  (peroxisome)
   Genes: YIL160C [Seq_4462]
   Evidence: PMID 12697341

65. acyl-CoA oxidase (hexanoyl-CoA), EC 1.3.3.6
   oxygen + hexanoyl-CoA → hydrogen peroxide + trans-hex-2-enoyl-CoA  (peroxisome)
   Genes: YGL205W [Seq_2351] or YGL205W [Seq_73]
   Evidence: PMID 12697341

66. acetyl-CoA C-acyltransferase (stearoyl-CoA), EC 2.3.1.16
   CoA + 3-oxoicosanoyl-CoA → acetyl-CoA + stearoyl-CoA  (peroxisome)
   Genes: YIL160C [Seq_4462]
   Evidence: PMID 12697341

67. acetyl-CoA C-acyltransferase (icosanoyl-CoA), EC 2.3.1.16
   CoA + 3-oxodocosanoyl-CoA → acetyl-CoA + icosanoyl-CoA  (peroxisome)
   Genes: YIL160C [Seq_4462]
   Evidence: PMID 12697341

68. acyl-CoA oxidase (icosanoyl-CoA), EC 1.3.3.6
   oxygen + icosanoyl-CoA → hydrogen peroxide + trans-icos-2-enoyl-CoA  (peroxisome)
   Genes: YGL205W [Seq_2351] or YGL205W [Seq_73]
   Evidence: PMID 12697341

69. acetyl-CoA C-acyltransferase (docosanoyl-CoA), EC 2.3.1.16
   CoA + 3-oxotetracosanoyl-CoA → acetyl-CoA + docosanoyl-CoA  (peroxisome)
   Genes: YIL160C [Seq_4462]
   Evidence: PMID 12697341

70. acyl-CoA oxidase (docosanoyl-CoA), EC 1.3.3.6
   oxygen + docosanoyl-CoA → hydrogen peroxide + trans-docos-2-enoyl-CoA  (peroxisome)
   Genes: YGL205W [Seq_2351] or YGL205W [Seq_73]
   Evidence: PMID 12697341

71. acetyl-CoA C-acyltransferase (cis-tetradec-7-enoyl-CoA), EC 2.3.1.16
   CoA + 3-oxo-cis-hexadec-9-enoyl-CoA → acetyl-CoA + cis-tetradec-7-enoyl-CoA  (peroxisome)
   Genes: YIL160C [Seq_4462]
   Evidence: PMID 12697341

72. acyl-CoA oxidase (cis-tetradec-7-enoyl-CoA), EC 1.3.3.6
   oxygen + cis-tetradec-7-enoyl-CoA → hydrogen peroxide + trans-2,cis-7-tetradecadienoyl-CoA  (peroxisome)
   Genes: YGL205W [Seq_2351] or YGL205W [Seq_73]
   Evidence: PMID 12697341

73. acetyl-CoA C-acyltransferase (cis-dodec-5-enoyl-CoA), EC 2.3.1.16
   CoA + 3-oxo-cis-tetradec-7-enoyl-CoA → acetyl-CoA + cis-dodec-5-enoyl-CoA  (peroxisome)
   Genes: YIL160C [Seq_4462]
   Evidence: PMID 12697341

74. acyl-CoA oxidase (cis-dodec-5-enoyl-CoA), EC 1.3.3.6
   oxygen + cis-dodec-5-enoyl-CoA → hydrogen peroxide + trans-2,cis-5-dodecadienoyl-CoA  (peroxisome)
   Genes: YGL205W [Seq_2351] or YGL205W [Seq_73]
   Evidence: PMID 12697341

75. delta3,delta2-enoyl-CoA isomerase (trans-2,cis-5-dodecadienoyl-CoA), EC 5.3.3.8
   trans-2,cis-5-dodecadienoyl-CoA → trans-3,cis-5-dodecadienoyl-CoA  (peroxisome)
   Genes: YLR284C [Seq_5441]
   Evidence: PMID 12697341

76. acetyl-CoA C-acyltransferase (cis-dec-3-enoyl-CoA), EC 2.3.1.16
   CoA + 3-oxo-cis-dodec-5-enoyl-CoA → acetyl-CoA + cis-dec-3-enoyl-CoA  (peroxisome)
   Genes: YIL160C [Seq_4462]
   Evidence: PMID 12697341

77. delta3,delta2-enoyl-CoA isomerase (cis-dec-3-enoyl-CoA), EC 5.3.3.8
   cis-dec-3-enoyl-CoA → trans-dec-2-enoyl-CoA  (peroxisome)
   Genes: YLR284C [Seq_5441]
   Evidence: PMID 12697341

78. acetyl-CoA C-acyltransferase (cis-hexadec-7-enoyl-CoA), EC 2.3.1.16
   CoA + 3-oxo-cis-octadec-9-enoyl-CoA → acetyl-CoA + cis-hexadec-7-enoyl-CoA  (peroxisome)
   Genes: YIL160C [Seq_4462]
   Evidence: PMID 12697341

79. acyl-CoA oxidase (cis-hexadec-7-enoyl-CoA), EC 1.3.3.6
   oxygen + cis-hexadec-7-enoyl-CoA → hydrogen peroxide + trans-2,cis-7-hexadecadienoyl-CoA  (peroxisome)
   Genes: YGL205W [Seq_2351] or YGL205W [Seq_73]
   Evidence: PMID 12697341

80. acetyl-CoA C-acyltransferase (cis-tetradec-5-enoyl-CoA), EC 2.3.1.16
   CoA + 3-oxo-cis-hexadec-7-enoyl-CoA → acetyl-CoA + cis-tetradec-5-enoyl-CoA  (peroxisome)
   Genes: YIL160C [Seq_4462]
   Evidence: PMID 12697341

81. acyl-CoA oxidase (cis-tetradec-5-enoyl-CoA), EC 1.3.3.6
   oxygen + cis-tetradec-5-enoyl-CoA → hydrogen peroxide + trans-2,cis-5-tetradecadienoyl-CoA  (peroxisome)
   Genes: YGL205W [Seq_2351] or YGL205W [Seq_73]
   Evidence: PMID 12697341

82. delta3,delta2-enoyl-CoA isomerase (trans-2,cis-5-tetradecadienoyl-CoA), EC 5.3.3.8
   trans-2,cis-5-tetradecadienoyl-CoA → trans-3,cis-5-tetradecadienoyl-CoA  (peroxisome)
   Genes: YLR284C [Seq_5441]
   Evidence: PMID 12697341

83. acetyl-CoA C-acyltransferase (cis-dodec-3-enoyl-CoA), EC 2.3.1.16
   CoA + 3-oxo-cis-tetradec-5-enoyl-CoA → acetyl-CoA + cis-dodec-3-enoyl-CoA  (peroxisome)
   Genes: YIL160C [Seq_4462]
   Evidence: PMID 12697341

84. delta3,delta2-enoyl-CoA isomerase (cis-dodec-3-enoyl-CoA), EC 5.3.3.8
   cis-dodec-3-enoyl-CoA → trans-dodec-2-enoyl-CoA  (peroxisome)
   Genes: YLR284C [Seq_5441]
   Evidence: PMID 12697341

85. delta3,delta2-enoyl-CoA isomerase (trans-dodec-3-enoyl-CoA), EC 5.3.3.8
   trans-dodec-3-enoyl-CoA → trans-dodec-2-enoyl-CoA  (peroxisome)
   Genes: YLR284C [Seq_5441]
   Evidence: PMID 12697341

86. delta3,delta2-enoyl-CoA isomerase (trans-tetradec-3-enoyl-CoA), EC 5.3.3.8
   trans-tetradec-3-enoyl-CoA → trans-tetradec-2-enoyl-CoA  (peroxisome)
   Genes: YLR284C [Seq_5441]
   Evidence: PMID 12697341

87. alcohol dehydrogenase (ethanol to acetaldehyde), EC 1.1.1.1
   ethanol + NAD → acetaldehyde + H+ + NADH  (cytoplasm)
   Genes: YMR083W [Seq_1427] or YMR083W [Seq_4855] or YMR083W [Seq_5413]
   Evidence: PMID 12702265

88. aldehyde dehydrogenase (acetaldehyde, NADP), EC 1.2.1.4
   acetaldehyde + H2O + NADP(+) → acetate + 2 H+ + NADPH  (cytoplasm)
   Genes: YER073W [Seq_3997]
   Evidence: PMID 15256563

89. alcohol dehydrogenase, (acetaldehyde to ethanol), EC 1.1.1.1
   acetaldehyde + H+ + NADH → ethanol + NAD  (cytoplasm)
   Genes: YMR083W [Seq_1427] or YMR083W [Seq_4855] or YMR083W [Seq_5413]
   Evidence: PMID 12499363

Genes: YIL160C, YPL028W, YGL205W, YMR083W, YDL168W, YER073W, YER015W, YOR317W, YLR284C